Candidate Homo sapiens genes, from OCR of the figure and alias matching: CD36, PPARA, FAS, TG, ABCA1, ABCG1, HMGCR, CYP7A1, LCAT, LDLR
Candidate Mus musculus genes, from OCR of the figure and alias matching: fa, Cd36, Ppara, Acc, Fas, Tg, fc, Abca1, Abcg1, Hmgcr, Cyp7a1, Lcat, Ldlr

Caption: Proposed model linking Capns1 to cholesterol metabolism in ethanol‐treated liver. Schematic illustration summarizing the proposed role of Capns1‐dependent calpain activity in regulating hepatic cholesterol metabolism during ethanol exposure. Ethanol feeding is associated with dysregulated calpain signaling, altered LXRα subcellular localization, and activation of cholesterol biosynthetic pathways. Capns1 knockdown suppresses ethanol‐induced cholesterol biosynthesis, promotes LXRα nuclear translocation, and increases the cleaved/pro‐HMGCR ratio, thereby limiting functional HMGCR availability. Green arrows indicate regulatory relationships between Calpain and downstream targets. Question marks (?) denote connections that are proposed based on the collective data but for which the direct molecular mechanisms remain to be established. Collectively, these changes contribute to improved cholesterol homeostasis and are associated with reduced hepatic cholesterol accumulation in ethanol‐treated mice
Paper: Calpain‐4 Knockdown Modulates Cholesterol Metabolism and LXRα Nuclear Localization in Experimental Alcohol‐Related Liver Disease. Noriko Kitano, et al. Alcohol Clin Exp Res (Hoboken). 2026 Jun 17;50(6). PMC13273926, F7
Pathway figure: Proposed model linking Capns1 to cholesterol metabolism in ethanol‐treated liver
